Pathway figure: Possible roles of Hsp90 in AD
Paper: Heat Shock Protein 90 in Alzheimer's Disease. Jiang-Rong Ou, et al. Biomed Res Int. 2014;2014:796869. PMC4211323, Figure 1
Text mining of the figure suggests these Homo sapiens genes: TLR4, MARK2, CDK5

Caption: Possible roles of Hsp90 in AD. The two hallmarks of the pathology of AD are the extracellular aggregated Aβ and the intracellular microtubule-associated protein tau. Hsp90 plays a key role in preventing protein misfolding and aggregation. Hsp90 can increase the clearance of Aβ peptides and facilitate Aβ degradation by the activation of TLR4 pathway, the formation of the complex of Hsp90 and HSP70/HSP40, and inducing the production of IL-6 and TNFα. In addition, Akt and CHIP coregulate tau degradation through coordinated interactions. Aberrant activation of kinases such as CDK5 and GSK3β can cause phosphorylation of tau. The possible roles of Hsp90 in AD pathogenesis may open a novel therapeutic target for AD.
